Organism: Bacillus licheniformis (strain ATCC 14580 / DSM 13 / JCM 2505 / CCUG 7422 / NBRC 12200 / NCIMB 9375 / NCTC 10341 / NRRL NRS-1264 / Gibson 46)

Sub-pathway: glycine from L-serine
Step 1 of 1: Serine hydroxymethyltransferase, gene glyA (BLi03935), UniProt Q65DW5, EC 2.1.2.1
  (6R)-5,10-methylene-5,6,7,8-tetrahydrofolate + glycine + H2O = (6S)-5,6,7,8-tetrahydrofolate + L-serine [RHEA:15481]
  Cofactors: pyridoxal 5'-phosphate
  Location: Cytoplasm
  Function: Catalyzes the reversible interconversion of serine and glycine with tetrahydrofolate (THF) serving as the one-carbon carrier. This reaction serves as the major source of one-carbon groups required for the biosynthesis of purines, thymidylate, methionine, and other important biomolecules. Also exhibits THF-independent aldolase activity toward beta-hydroxyamino acids, producing glycine and aldehydes, via a retro-aldol mechanism.
  Evidence for the pathway: by sequence model

Pathway: glycine biosynthesis (amino-acid biosynthesis) in Bacillus licheniformis (strain ATCC 14580 / DSM 13 / JCM 2505 / CCUG 7422 / NBRC 12200 / NCIMB 9375 / NCTC 10341 / NRRL NRS-1264 / Gibson 46).
